Reaction: 2 Indanone + Oxygen + 2 NADH + 2 H+ <=> 2 Dihydrocoumarin + 2 NAD+
KEGG reaction R05430

Equation:
2 Indanone + Oxygen + 2 NADH + 2 H+ <=> 2 Dihydrocoumarin + 2 NAD+

Compounds:
- NAD+ (C00003, C21H28N7O14P2)
- NADH (C00004, C21H29N7O14P2)
- Oxygen (C00007, O2)
- H+ (C00080, H)
- Indanone (C01504, C9H8O)
- Dihydrocoumarin (C02274, C9H8O2)

Substrate-product pairs:
- NAD+ / NADH (RC00001)
- Indanone / Dihydrocoumarin (RC00276)

Pathways:
- Polycyclic aromatic hydrocarbon degradation (map00624)
- Microbial metabolism in diverse environments (map01120)

Enzymes:
- (EC 1.14.12.-)

Comment:
- 1-indanone monooxygenase
- NADPH (see R05432)
